Reaction: Protein N-phosphohistidine + Maltotriose <-> Protein histidine + Maltotriose phosphate (SABIO-RK)

Streptococcus pyogenes: protein-Npi-phosphohistidine---maltose phosphotransferase (EC 2.7.1.208), Q48WG5. Source: Molecular characterization of group A Streptococcus maltodextrin catabolism and its role in pharyngitis (PMID 18485073).
  - Maltotriose + Protein N-phosphohistidine => Maltotriose phosphate + Protein histidine; rate law Michaelis-Menten; Km(Maltotriose phosphate) 3.3e-06 M, concentration(Maltotriose phosphate) 5e-08 to 5e-05 M, Vmax 1.983e-09 mol/s
  - Maltotriose + Protein N-phosphohistidine => Protein histidine + Maltotriose phosphate
  - Protein N-phosphohistidine + Maltotriose => Protein histidine + Maltotriose phosphate
  - Maltotriose + Protein N-phosphohistidine => Maltotriose phosphate + Protein histidine
  - Protein N-phosphohistidine + Maltotriose => Maltotriose phosphate + Protein histidine